# Inhibitor of nuclear factor kappa-B kinase subunit alpha (gene CHUK, UniProt Q95KV1, BMDBP01206)

Organism: Bos taurus
Type: enzyme
EC: 2.7.11.10
General function: Involved in ATP binding
Specific function: Serine kinase that plays an essential role in the NF-kappa-B signaling pathway which is activated by multiple stimuli such as inflammatory cytokines, bacterial or viral products, DNA damages or other cellular stresses. Acts as part of the canonical IKK complex in the conventional pathway of NF-kappa-B activation and phosphorylates inhibitors of NF-kappa-B on serine residues. These modifications allow polyubiquitination of the inhibitors and subsequent degradation by the proteasome. In turn, free NF-kappa-B is translocated into the nucleus and activates the transcription of hundreds of genes involved in immune response, growth control, or protection against apoptosis. Negatively regulates the pathway by phosphorylating the scaffold protein TAXBP1 and thus promoting the assembly of the A20/TNFAIP3 ubiquitin-editing complex (composed of A20/TNFAIP3, TAX1BP1, and the E3 ligases ITCH and RNF11). Therefore, CHUK plays a key role in the negative feedback of NF-kappa-B canonical signaling to limit inflammatory gene activation. As part of the non-canonical pathway of NF-kappa-B activation, the MAP3K14-activated CHUK/IKKA homodimer phosphorylates NFKB2/p100 associated with RelB, inducing its proteolytic processing to NFKB2/p52 and the formation of NF-kappa-B RelB-p52 complexes. In turn, these complexes regulate genes encoding molecules involved in B-cell survival and lymphoid organogenesis. Participates also in the negative feedback of the non-canonical NF-kappa-B signaling pathway by phosphorylating and destabilizing MAP3K14/NIK. Within the nucleus, phosphorylates CREBBP and consequently increases both its transcriptional and histone acetyltransferase activities. Modulates chromatin accessibility at NF-kappa-B-responsive promoters by phosphorylating histones H3 at 'Ser-10' that are subsequently acetylated at 'Lys-14' by CREBBP. Additionally, phosphorylates the CREBBP-interacting protein NCOA3. Also phosphorylates FOXO3 and may regulate this pro-apoptotic transcription factor.

## Reactions
NF-kappa-B inhibitor alpha => NF-kappa-B inhibitor alpha + Hydrogen phosphate

## Associated metabolites
ADP